Pathway: methylglyoxal degradation
Organism: Salmonella dublin (strain CT_02021853)

Class: Secondary metabolite metabolism

Sub-pathway: (R)-lactate from methylglyoxal
Step 2 of 2: Hydroxyacylglutathione hydrolase, gene gloB (SeD_A0284), UniProt B5FJ56, EC 3.1.2.6
  an S-(2-hydroxyacyl)glutathione + H2O = a 2-hydroxy carboxylate + glutathione + H(+) [RHEA:21864]
  Cofactors: Zn(2+)
  Function: Thiolesterase that catalyzes the hydrolysis of S-D-lactoyl-glutathione to form glutathione and D-lactic acid.
  Evidence for the pathway: by sequence model
